Organism: Francisella tularensis subsp. mediasiatica (strain FSC147)

Member: S-adenosylmethionine:tRNA ribosyltransferase-isomerase, gene queA (FTM_0728), UniProt B2SG47, EC 2.4.99.17
  7-aminomethyl-7-carbaguanosine(34) in tRNA + S-adenosyl-L-methionine = epoxyqueuosine(34) in tRNA + adenine + L-methionine + 2 H(+) [RHEA:32155]
  Location: Cytoplasm
  Evidence for the pathway: by sequence model
Member: Queuine tRNA-ribosyltransferase, gene tgt (FTM_1287), UniProt B2SHD4, EC 2.4.2.29
  7-aminomethyl-7-carbaguanine + guanosine(34) in tRNA = 7-aminomethyl-7-carbaguanosine(34) in tRNA + guanine [RHEA:24104]
  Cofactors: Zn(2+)
  Evidence for the pathway: by sequence model

Pathway: tRNA-queuosine biosynthesis (trna modification) in Francisella tularensis subsp. mediasiatica (strain FSC147).
